MNXR204510: reaction in the MetaNetX namespace

Reaction: PMF (MNXM01) [side 1] + cerivastatin-M23-glucuronide (MNXM1582270) [side 1] = PMF (MNXM01) [side 2] + cerivastatin-M23-glucuronide (MNXM1582270) [side 2]
Mass and charge balanced. Transport between compartments.

The same reaction in each source database:
- VMH CVM23GLUCt2: h [extracellular] + cerivastatin-M23-glucuronide [extracellular] => h [cytosol] + cerivastatin-M23-glucuronide [cytosol]
- VMH CVM23GLUCt2pp: h [periplasm] + cerivastatin-M23-glucuronide [periplasm] => h [cytosol] + cerivastatin-M23-glucuronide [cytosol]
